ammonium transport

Organism: Arabidopsis thaliana
Source: AraCyc PMN 17

Steps:
1. ammonium [out] => ammonium [in] (RXN-9615)
   enzyme: ammonium transporter, encoded by AMT1.3 (AT3G24300); evidence: PMID 17026539. Note: A root expressed AMT gene encodes a functional ammonium transporter with a possible role in the primary uptake of ammonium. Under nitrogen deficient conditions, T DNA insertion lines with loss of AMT1.1, showed a 30% decrease in high-affinity influx of ammonium [PMID 17026539].
   enzyme: ammonium transporter, encoded by AMT1.1 (AT4G13510); evidence: PMID 17026539. Note: A root expressed gene encodes a ammonium transporter in Arabidopsis thaliana. T-DNA insertion lacking this gene showed a loss of high-affinity ammonium influx by approximately 30%. Along with AMT1.1, AMT1.3 is upregulated under nitrogen deficient conditions. They exert an additive contribution to the overall ammonium uptake capacity in Arabidopsis thaliana under ammonium deficient conditions [PMID 17026539].

Genes (3): AMT1;3, AMT1;1, AMT1;5

Identifier: PWY-5986
Pathway class: Nitrogen Compound Metabolism; Transport
References: PMID 17026539, 1261225, 14701935

Summary:
Ammonium transport is necessary to transport ammonium from the soil into the root plasma. They play a role in making available ammonium for several metabolic processes, like the conversion of glycine to serine in the photorespiratory nitrogen cycle, deamination of pheylalanine, and degradation of amino acids. The protonated form of ammonium is the one that is available from the soil. It is common in the cytosol, mitochondria, vacoules and in the phloem and xylem of plants. Physiological studies have shown that there are two types of ammonium transporters, HAT and LAT i.e high and low affinity transporters in plants [PMID 1261225]. The expression of these transporters in shoots and roots indicate that they could be involved in intracellular transport within the plant in addition to transporting ammonium from the soil across the root plasma membrane [PMID 14701935]. These are transmembrane proteins belonging to ammonium transporter/methylamine permease/rhesus (AMT/MEP/Rh) protein family, present in all organisms [PMID 17026539].
